Candidate Homo sapiens genes, from OCR of the figure and alias matching: PRKCA, PRKACB, ADRB2, PRKACG, PRKACA, PRKAR2B, PRKAR1B, PRKAR2A, GRK2, CFTR, PRKCG, PRKAR1A, PRKD3, PRKCB, PRKCQ, PRKCD, PRKCE, PRKCZ, PRKCI, PRKCH

Caption: Schematic of the mechanisms by which IL-8 inhibits the signaling pathway of the β2AR in ATII cells. IL-8/CINC-1 causes the translocation of GRK2 and PI3K to the cell membrane. This protein complex causes phosphorylation at the Ser355 heterologous desensitization and down-regulation of the β2AR in ATII cells. IL-8/CINC then prevents the activation of cAMP/PKA pathway that up-regulates the vectorial fluid transport across the alveolar epithelium via phosphorylation and increased expression of CFTR at the plasma membrane of ATII cells. Solid lines indicate the pathways stimulated by IL-8/CINC-1; dashed lines indicate the pathways inhibited by these mediators.
Paper: IL-8 inhibits cAMP-stimulated alveolar epithelial fluid transport via a GRK2/PI3K-dependent mechanism. Jérémie Roux, et al. FASEB J. 2013 Mar;27(3):1095-1106. PMC3574281, F10
Pathway figure: The mechanisms by which IL-8 inhibits the signaling pathway of the B2AR in ATII cells
